A lipid-related gene of Drosophila melanogaster (LIPID MAPS Proteome Database).

GO function: inositol-1,4-bisphosphate 1-phosphatase activity (IDA)
GO process: inositol phosphate dephosphorylation (IDA); phosphatidylinositol phosphorylation (IEA); synaptic transmission (IMP)
Domains: Inositol monophosphatase, conserved site; Inositol_monophosphatase

This is Ipp, Inositol polyphosphate 1-phosphatase (Drosophila melanogaster).